Lysophosphatidic acid receptor 3 (LPAR3, UniProt Q9UBY5)

Organism: Homo sapiens

Reactions it takes part in:
[Gα:Guanosine diphosphate:Gβγ:Lysophosphatidic acid receptor 3] => Gβγ + [Guanosine triphosphate:Gα] + [Lysophosphatidic acid:Lysophosphatidic acid receptor 3]

Regulation:
Lysophosphatidic acid activates (+) [Gα:Guanosine diphosphate:Gβγ:Lysophosphatidic acid receptor 3]

Function:
Receptor for lysophosphatidic acid (LPA), a mediator of diverse cellular activities. May play a role in the development of ovarian cancer. Seems to be coupled to the G(i)/G(o) and G(q) families of heteromeric G proteins